MNXR172256: cyanidin 3-O-glucoside 7-O-glucosyltransferase (acyl-glucose)

Reaction: Cyanidin 3-O-beta-D-glucoside + 1-O-(4-hydroxybenzoyl)-beta-D-glucose = cyanidin 3,7-di-O-beta-D-glucoside + 4-hydroxybenzoate
Not balanced or not checked.
Compounds:
- Cyanidin 3-O-beta-D-glucoside (MNXM1099725; sabiorkM:30194)
- 1-O-(4-hydroxybenzoyl)-beta-D-glucose (MNXM146047; chebi:145301), C13H16O8, charge 0, SMILES O=C(O[C@@H]1O[C@H](CO)[C@@H](O)[C@H](O)[C@H]1O)C1=CC=C(O)C=C1
- cyanidin 3,7-di-O-beta-D-glucoside (MNXM1370764; chebi:71513), C27H30O16, charge 0, SMILES [O-]C1=CC(O[C@@H]2O[C@H](CO)[C@@H](O)[C@H](O)[C@H]2O)=CC2=[O+]C(C3=CC(O)=C(O)C=C3)=C(O[C@@H]3O[C@H](CO)[C@@H](O)[C@H](O)[C@H]3O)C=C12
- 4-hydroxybenzoate (MNXM164; chebi:17879), C7H5O3, charge -1, SMILES O=C([O-])C1=CC=C(O)C=C1
EC numbers: 2.4.1.300 (cyanidin 3-O-glucoside 7-O-glucosyltransferase (acyl-glucose))

The same reaction in each source database:
- SABIO-RK 14377: Cyanidin 3-O-beta-D-glucoside + 1-O-4-Hydroxybenzoyl-beta-D-glucose = 4-Hydroxybenzoate + Cyanidin 3,7-di-O-beta-D-glucoside
